# (GlcNAc)2 (Man)3 (Asn)1
KEGG glycan G06468

## Properties
* Mass: 892.8 (Asn)
* Composition: (GlcNAc)2 (Man)3 (Asn)1

## Cross-references
* CCSD
* GlyTouCan: G21381MC
* JCGGDB: JCGG-STR008557
